Organism: Salmonella enterica subsp. enterica serovar Paratyphi A str. ATCC 9150
EC: 2.6.1.37
Specific function: Involved in phosphonate degradation.
Domains: Aminotran_5 (PF00266)

## Pathways
Microbial metabolism in diverse environments (map01120); Phosphonate and phosphinate metabolism (map00440)

## Associated metabolites
phosphonoacetaldehyde

## Gene Ontology
Biological process: organic phosphonate catabolic process
Molecular function: 2-aminoethylphosphonate-pyruvate transaminase activity

## References
PMID 15531882

Protein: 2-aminoethylphosphonate--pyruvate transaminase (gene PHNW, UniProt Q5PFR0, HMDBP14039); also called 2-aminoethylphosphonate aminotransferase, AEP transaminase, AEPT